EMC2: innate immunity interactions
Curated in InnateDB. Organism: Homo sapiens.

- EMC2 interacts with EGR1 (physical association; EMC2 dna). chromatin immunoprecipitation assay, prostate cancer cell line, PMID 19032775